Candidate Homo sapiens genes, from OCR of the figure and alias matching: GRM3, FOLH1

Caption: Schematic representation of the role of PSMA/GCPII in the brain. PSMA/GCPII is expressed on the astrocytes and can lead the cells towards a neurodegenerative or a neuroprotective outcome. (A) in the neuroprotective role, to reduce the glutamate excitotoxicity, NAAG inhibitors can be used to competitively bind to the PSMA or to the glutamate receptor, avoiding the hydrolysis of NAAG into NAA and glutamate. Due to this effect, NAAG interacts with the metabotropic receptors on astrocytes, which leads to the production of growth factors and thus acts as a neuroprotective agent. NAAG and glutamate are also regularly recycled into the presynaptic neuron via G‐protein coupled pathway and glutamate‐glutamine pathway, respectively. (B) in the neurodegenerative role, NAAG, a neuropeptide released from the presynaptic neuron in the brain interacts with the PSMA/GCPII transmembrane protein. The interaction causes hydrolysis of NAAG into NAA and glutamate. The excess of glutamate leads to glutamate excitotoxicity in the synaptic cleft and further activates the ionotropic and metabotropic receptors on the post synaptic terminal of the neuron, leading to degeneration of cells.
Paper: The therapeutic and diagnostic potential of the prostate specific membrane antigen/glutamate carboxypeptidase II (PSMA/GCPII) in cancer and neurological disease. James C Evans, et al. Br J Pharmacol. 2016 Nov;173(21):3041-3079. PMC5056232, F3
Pathway figure: Schematic representation of the role of PSMA/GCPII in the brain
